# PdxR3 regulon

Organism: Methylibium petroleiphilum PM1
Source: RegPrecise 3
Regulator type: Transcription factor
Size: 3 genes in 2 operons
Method: comparative genomics reconstruction; positions are relative to the first gene's start codon

Regulated operons:
Operon pdxR3
  Sites: GATCCACTTCGCTCGAAGTGGATT at -217 (score 4.3); TGGCCAATCGCCTGATAGTGGATC at -141 (score 5)
  pdxR3 (Mpe_A2441): Transcriptional regulator, GntR/MocR family
Operon COG0596-COG0657
  Sites: GATCCACTATCAGGCGATTGGCCA at -147 (score 5); AATCCACTTCGAGCGAAGTGGATC at -71 (score 4.3)
  COG0596 (Mpe_A2442): Predicted hydrolases or acyltransferases (alpha/beta hydrolase superfamily)
  COG0657 (Mpe_A2443): Esterase/lipase

Biological process: Pyridoxine/pyridoxal homeostasis
Regulator family: GntR/MocR
Regulator locus tag: Mpe_A2441
Regulog: PdxR3 - Comamonadaceae
